The Phenazine Substance (PS) Family (TC 1.D.180)

Transporter Classification Database family. Class 1: Channels/Pores; subclass 1.D: Non-Ribosomally Synthesized Channels.

The Phenazine Substance (PS) Family Bacterial leaf streak caused by Xanthomonas oryzae pv. oryzicola (Xoc) is one of the most destructive diseases affecting rice production worldwide. Liu et al. 2022 extracted and purified phenazine substances from the secondary metabolites of Lysobacter antibioticus 13-6. The bacteriostatic mechanism of phenazine substances against Xoc was investigated through physiological responses and transcriptomic analyses. Phenazine substances affected the cell membrane permeability of Xoc, which caused cell swelling and deformation, blockage of flagellum synthesis, and imbalance of the intracellular environment. The changes in intracellular environment affected the physiological and metabolic functions of Xoc, which reduced the formation of pathogenic factors and pathogenicity. Through transcriptomic analyses, the expression of 595 genes was induced significantly (275 up-regulated and 320 down-regulated). In addition, phenazine substances affected three main functions of Xoc, i.e., transmembrane transporter activity, DNA-mediated transposition, and structural molecular activities. Phenazine substances also inhibits the potassium ion transport system that reduces Xoc resistance and induces the phosphate ion transport system to maintain stability of the internal environment. Finally, phenazine substances retarded cell growth and reduced the pathogenicity of Xoc. This provides insight into the antibacterial mechanism of phenazine substances against Xoc and provides guidance to the management of the incidence of bacterial leaf streak of rice (Liu et al. 2022).